Antibodies against CD20 or B-Cell Receptor Induce Similar Transcription Patterns in Human Lymphoma Cell Lines
Antibodies against CD20 or B-Cell Receptor Induce Similar Transcription Patterns in Human Lymphoma Cell Lines. Andreas Franke, et al. PLoS One. 2011;6(2):e16596. PMC3041769, F4

IPA generated network of interactions between genes deregulated by anti-CD20 antibodies in SUDHL4 and REC1. The red circle marks genes which are also deregulated by all anti-BCR treatments. Interestingly this unbiased analysis displays deregulations of BCR components and the downstream signaling pathway.

Automatic matches of the figure's words to Homo sapiens gene names (unchecked): TRIM22, DDB2, BCL2A1, RTKN, SCARB1, UPP1, TRA, CREM, BCL2, HMMR, VASP, ETS1, DAPP1, SRGN, ATP2A3
